geissoschizine dehydrogenase
Rhea reaction RHEA:11376

Enzyme classification: EC 1.3.1.36, geissoschizine dehydrogenase
Equation: (19E)-geissoschizine + NADP(+) = 4,21-dehydrogeissoschizine + NADPH
Left side:
- (19E)-geissoschizine: CHEBI:17037; formula C21H24N2O3, charge 0; SMILES C/C=C1/CN2CCc3c([nH]c4ccccc34)[C@@H]2C[C@@H]1/C(=C/O)C(=O)OC
- NADP(+) [NADP(3−)]: CHEBI:58349; formula C21H25N7O17P3, charge -3; SMILES NC(=O)c1ccc[n+]([C@@H]2O[C@H](COP(=O)([O-])OP(=O)([O-])OC[C@H]3O[C@@H](n4cnc5c(N)ncnc54)[C@H](OP(=O)([O-])[O-])[C@@H]3O)[C@@H](O)[C@H]2O)c1
Right side:
- 4,21-dehydrogeissoschizine: CHEBI:17294; formula C21H23N2O3, charge 1; SMILES C/C=C1/C=[N+]2CCc3c([nH]c4ccccc34)[C@@H]2C[C@@H]1/C(=C/O)C(=O)OC
- NADPH [NADPH(4−)]: CHEBI:57783; formula C21H26N7O17P3, charge -4; SMILES NC(=O)C1=CN([C@@H]2O[C@H](COP(=O)([O-])OP(=O)([O-])OC[C@H]3O[C@@H](n4cnc5c(N)ncnc54)[C@H](OP(=O)([O-])[O-])[C@@H]3O)[C@@H](O)[C@H]2O)C=CC1
Reaction SMILES (left to right): [H][C@@]12C[C@H](/C(=C/O)C(=O)OC)/C(=C\C)CN1CCC1=C2NC2=CC=CC=C21.NC(=O)C1=CC=C[N+]([C@@H]2O[C@H](COP(=O)([O-])OP(=O)([O-])OC[C@H]3O[C@@H](N4C=NC5=C4N=CN=C5N)[C@H](OP(=O)([O-])[O-])[C@@H]3O)[C@@H](O)[C@H]2O)=C1>>[H][C@@]12C[C@]([H])(/C(=C/O)C(=O)OC)/C(=C\C)C=[N+]1CC/C1=C\2NC2=C1C=CC=C2.NC(=O)C1=CN([C@@H]2O[C@H](COP(=O)([O-])OP(=O)([O-])OC[C@H]3O[C@@H](N4C=NC5=C4N=CN=C5N)[C@H](OP(=O)([O-])[O-])[C@@H]3O)[C@@H](O)[C@H]2O)C=CC1
Status: approved, chemically balanced.
Gene Ontology function: GO:0047920 geissoschizine dehydrogenase activity
Cross-references: MetaCyc GEISSOSCHIZINE-DEHYDROGENASE-RXN; KEGG R03860
Comment: Published in: Pfitzner, A. and Stöckigt, J. Partial-purification and characterization of geissoschizine dehydrogenase from suspension-cultures of Catharanthus roseus. Phytochemistry 21 (1982) 1585–1588. http://doi.org/10.1016/s0031-9422(82)85022-x

Enzymes curated in Swiss-Prot (3 proteins, 3 organisms):
- Alstonia scholaris (Dogbane) (Echites scholaris): GS, Geissoschizine synthase (A0A9E7LUR3; physiological direction right-to-left; experimental; PMID:36349266)
- Catharanthus roseus (Madagascar periwinkle) (Vinca rosea): GS, Geissoschizine synthase (W8JWW7; physiological direction right-to-left; experimental; PMID:29147812, PMID:30256480)
- Rauvolfia serpentina (Serpentine wood) (Ophioxylon serpentinum): GS, Geissoschizine synthase (P0DXJ1; physiological direction right-to-left; by similarity)

Literature: PMID:29147812
